Luteolin 7-O-[beta-D-glucuronosyl-(1->2)-beta-D-glucuronide]-4'-O-beta-D- glucuronide (cpd02981) in ModelSEED biochemistry

formula C33H31O24, charge -3, mass 811.0; SMILES O=C([O-])[C@H]1O[C@@H](Oc2ccc(-c3cc(=O)c4c([O-])cc(O[C@@H]5O[C@H](C(=O)O)[C@@H](O)[C@H](O)[C@H]5O[C@@H]5O[C@H](C(=O)O)[C@@H](O)[C@H](O)[C@H]5O)cc4o3)cc2[O-])[C@H](O)[C@@H](O)[C@@H]1O; InChIKey AEYXZGCDWDUIKX-OFFAAIFBSA-K

Synonyms: 7-{[2-O-(beta-D-glucopyranuronosyl)-beta-D-glucopyranuronosyl]oxy}-2-[4-(beta-D-glucopyranuronosyloxy)-3-hydroxyphenyl]-4-oxo-4H-chromen-5-olate; Luteolin 7-O-[beta-D-glucuronosyl-(1->2)-beta-D-glucuronide]-4'-O-beta-D-glucuronide; luteolin 7-O-[(beta-D-glucuronosyl)-(1->2)-(beta-D-glucuronide)] 4'-O-beta-D-glucuronide; luteolin 7-O-[beta-D-glucosyluronate-(1,2)-beta-D-glucosiduronate]-4'-O-beta-D-glucosiduronate; luteolin 7-O-[beta-D-glucosyluronate-(1->2)-beta-D-glucuronide]-4'-O-beta-D-glucuronide; luteolin 7-O-[beta-D-glucuronosyl-(1,2)-beta-D-glucuronide]-4'-O-beta-D-glucuronide; luteolin 7-O-[beta-D-glucuronosyl-(1->2)-beta-D-glucuronide]-4'-O-beta-D-glucuronide; luteolin triglucuronide

KEGG C04900; MetaCyc LUTEOLIN-7-O-BETA-D-GLUCURONOSYL-1-2; ChEBI 77825

Formed in:
- UDPglucuronate + Luteolin 7-O-beta-D-diglucuronide => UDP + H+ + Luteolin 7-O-[beta-D-glucuronosyl-(1->2)-beta-D-glucuronide]-4'-O-beta-D- glucuronide (rxn04643, EC 2.4.1.191)
- Glucuronate + Luteolin 7-O-beta-D-diglucuronide => H2O + Luteolin 7-O-[beta-D-glucuronosyl-(1->2)-beta-D-glucuronide]-4'-O-beta-D- glucuronide (rxn11513, EC 3.2.1.31)
- beta-D-Glucuronic acid + Luteolin 7-O-beta-D-diglucuronide => H2O + Luteolin 7-O-[beta-D-glucuronosyl-(1->2)-beta-D-glucuronide]-4'-O-beta-D- glucuronide (rxn15725, EC 3.2.1.31)